MNXR153611: D-fructose transport via PEP:Pyr PTS

Reaction: beta-D-fructose 1-phosphate (MNXM1104787) [side 1] + pyruvate (MNXM23) [side 1] = D-fructose (MNXM1363862) [side 2] + phosphoenolpyruvate (MNXM73) [side 1]
Mass and charge balanced. Transport between compartments.
Compounds:
- beta-D-fructose 1-phosphate (MNXM1104787; chebi:138881), C6H11O9P, charge -2, SMILES O=P([O-])([O-])OC[C@@]1(O)O[C@H](CO)[C@@H](O)[C@@H]1O
- pyruvate (MNXM23; chebi:15361), C3H3O3, charge -1, SMILES CC(=O)C(=O)[O-]
- D-fructose (MNXM1363862; chebi:37721), C6H12O6, charge 0, SMILES OC[C@H]1OC(O)(CO)[C@@H](O)[C@@H]1O
- phosphoenolpyruvate (MNXM73; chebi:58702), C3H2O6P, charge -3, SMILES C=C(OP(=O)([O-])[O-])C(=O)[O-]

The same reaction in each source database:
- ModelSEED rxn05560 (D-fructose transport via PEP:Pyr PTS; FRUpts; fructose-specific PTS system enzyme IIBC component; mannose-specific PTS system component IIAB; mannose-specific PTS system component IIC; mannose-specific PTS system component IID; transport of fructose (secondary antiport)): Phosphoenolpyruvate [inside] + D-Fructose [outside] = Pyruvate [inside] + D-fructose-1-phosphate [inside]
- ModelSEED rxn08536 (D-fructose transport via PEP:Pyr PTS (periplasm); D-fructose transport via PEP:Pyr PTS; FRUptspp; fructose-specific PTS system enzyme IIBC component; mannose-specific PTS system component IIAB; mannose-specific PTS system component IIC; mannose-specific PTS system component IID; transport of fructose (secondary antiport)): Phosphoenolpyruvate [inside] + D-Fructose [outside] = Pyruvate [inside] + D-fructose-1-phosphate [inside]
- ModelSEED rxn29064 (TRANS-RXN-158.cp): Phosphoenolpyruvate [inside] + C10906 [outside] = Pyruvate [inside] + D-fructose-1-phosphate [inside]
